EC 3.2.1.58: glucan 1,3-beta-glucosidase

Reaction catalysed:
- Successive hydrolysis of beta-D-glucose units from the non-reducing ends of (1->3)-beta-D-glucans, releasing alpha-glucose
Other names: exo-1,3-beta-glucanase; exo-1,3-beta-glucosidase
Comments:
- Acts on oligosaccharides, but very slowly on laminaribiose.
Class: Hydrolases (EC 3.-.-.-) > Glycosylases (EC 3.2.-.-) > Glycosidases, i.e. enzymes hydrolyzing O- and S-glycosyl compounds (EC 3.2.1.-)
Cofactors recorded on its proteins: Mn(2+) (9)

Swiss-Prot proteins (43 in 26 organisms):
- Aspergillus clavatus (strain ATCC 1007 / CBS 513.65 / DSM 816 / NCTC 3887 / NRRL 1 / QM 1276 / 107): exgA (A1CRV0), exgD (A1CTI3)
- Aspergillus fischeri (strain ATCC 1020 / DSM 3700 / CBS 544.65 / FGSC A1164 / JCM 1740 / NRRL 181 / WB 181) (Neosartorya fischeri): exgA (A1D4Q5), exgD (A1DMX4)
- Aspergillus flavus (strain ATCC 200026 / FGSC A1120 / IAM 13836 / NRRL 3357 / JCM 12722 / SRRC 167): exgA (B8N151), exgD (B8NNK9)
- Aspergillus fumigatus (strain ATCC MYA-4609 / CBS 101355 / FGSC A1100 / Af293) (Neosartorya fumigata): exgA (Q4WK60), exgD (Q4WMP0)
- Aspergillus fumigatus (strain CBS 144.89 / FGSC A1163 / CEA10) (Neosartorya fumigata): exgA (B0XN12), exgD (B0Y7W2)
- Aspergillus nidulans (strain FGSC A4 / ATCC 38163 / CBS 112.46 / NRRL 194 / M139) (Emericella nidulans): exgA (Q5B5X8), exgD (Q5AVZ7)
- Aspergillus niger (strain ATCC MYA-4892 / CBS 513.88 / FGSC A1513): exgA (A2RAR6), exgD (A2QX52)
- Aspergillus oryzae (strain ATCC 42149 / RIB 40) (Yellow koji mold): exgA (Q7Z9L3), exgD (Q2UMV7)
- Aspergillus terreus (strain NIH 2624 / FGSC A1156): exgA (Q0CR35), exgD (Q0CHZ8)
- Blumeria graminis (Powdery mildew) (Oidium monilioides): Q96V64
- Candida albicans (Yeast): BGL2 (P43070)
- Candida albicans (strain SC5314 / ATCC MYA-2876) (Yeast): BGL2 (Q5AMT2), XOG1 (P29717), EXG2 (Q5AIA1)
- Cochliobolus carbonum (Maize leaf spot fungus) (Bipolaris zeicola): EXG1 (P49426)
- Dujonia oleophila (Yeast) (Candida oleophila): EXG1 (Q8NKF9)
- Kluyveromyces lactis (strain ATCC 8585 / CBS 2359 / DSM 70799 / NBRC 1267 / NRRL Y-1140 / WM37) (Yeast) (Candida sphaerica): KLLA0C05324g (Q12628)
- Lachancea kluyveri (strain ATCC 58438 / CBS 3082 / BCRC 21498 / NBRC 1685 / JCM 7257 / NCYC 543 / NRRL Y-12651) (Yeast) (Saccharomyces kluyveri): EXG1 (Q875R9)
- Pichia angusta (Yeast) (Hansenula polymorpha): Q12626
- Pseudotsuga menziesii (Douglas-fir) (Abies menziesii): P85924
- Saccharomyces cerevisiae (strain ATCC 204508 / S288c) (Baker's yeast): BGL2 (P15703), EXG1 (P23776), EXG2 (P52911), SPR1 (P32603)
- Saccharomyces uvarum (strain ATCC 76518 / CBS 7001 / CLIB 283 / NBRC 10550 / MCYC 623 / NCYC 2669 / NRRL Y-11845) (Yeast) (Saccharomyces bayanus var. uvarum): EXG1 (Q876J3), SPR1 (Q876J2)
- Schizosaccharomyces pombe (strain 972 / ATCC 24843) (Fission yeast): bgl2 (O13990)
- Schwanniomyces occidentalis (Yeast) (Debaryomyces occidentalis): Q12700
- Streptomyces sp. (strain SirexAA-E / ActE): SACTE_4363 (G2NFJ9)
- Trichophyton mentagrophytes (strain ATCC MYA-4681 / CBS 112371) (Arthroderma benhamiae): ARB_02797 (D4B2W4), ARB_04467 (D4AJL7)
- Wickerhamomyces anomalus (Yeast) (Hansenula anomala): EXG1 (O93939), EXG2 (O93983)
- Yarrowia lipolytica (strain CLIB 122 / E 150) (Yeast) (Candida lipolytica): EXG1 (Q12725)
